Caption: Changes in transcript abundance of genes involved in menaquinone-7 metabolic pathway in ALE-25–40
Paper: Enhancing menaquinone-7 biosynthesis by adaptive evolution of Bacillus natto through chemical modulator. Bei Zhang, et al. Bioresour Bioprocess. 2022 Dec;9(1):120. PMC10992315, F5
Pathway figure: Enhancing menaquinone-7 biosynthesis by adaptive evolution of Bacillus natto through chemical modulator
